A KEGG ortholog group

## Reactions catalysed
* L-Histidinol phosphate + H2O <=> L-Histidinol + Orthophosphate (R03013)

## Pathways
* Histidine metabolism (map00340)
* Metabolic pathways (map01100)
* Biosynthesis of secondary metabolites (map01110)
* Biosynthesis of amino acids (map01230)

## Modules
* Histidine biosynthesis, PRPP => histidine (M00026)

This ortholog is histidinol-phosphatase.
KEGG ortholog K28842
EC: 3.1.3.15
